4-(2-(indol-3-yl)vinyl)-1-methylpyridinium
Homo sapiens, Comparative Toxicogenomics Database, MeSH C471842

Effects on cell and tissue processes:
- 4-(2-(indol-3-yl)vinyl)-1-methylpyridinium results in decreased mitochondrion, in Cell Line, Tumor, Mitochondria (PMID 29069523)
- 4-(2-(indol-3-yl)vinyl)-1-methylpyridinium results in increased negative regulation of mitochondrial ATP synthesis coupled electron transport, in Cell Line, Tumor, Mitochondria (PMID 29069523)
- 4-(2-(indol-3-yl)vinyl)-1-methylpyridinium results in increased negative regulation of mitochondrial membrane potential, in Cell Line, Tumor, Mitochondria (PMID 29069523)
- 4-(2-(indol-3-yl)vinyl)-1-methylpyridinium results in increased positive regulation of apoptotic process, in Cell Line, Tumor (PMID 29069523)
- 4-(2-(indol-3-yl)vinyl)-1-methylpyridinium results in increased positive regulation of cell death, in Cell Line, Tumor (PMID 29069523)
- Adenosine Triphosphate inhibits the reaction [4-(2-(indol-3-yl)vinyl)-1-methylpyridinium results in increased positive regulation of cell death], in Cell Line, Tumor (PMID 29069523)
